EC 4.1.1.32: phosphoenolpyruvate carboxykinase (GTP) (BRENDA) (part 3 of 4)
Reaction: GTP + oxaloacetate = GDP + phosphoenolpyruvate + CO2

Protein in Euglena gracilis: studied in [Miyatake 1984, Pönsgen-Schmidt 1988]
Substrates and products in Euglena gracilis: GDP + phosphoenolpyruvate + CO2 -> GTP + oxaloacetate [Miyatake 1984]; GTP + oxaloacetate -> GDP + phosphoenolpyruvate + CO2 [Miyatake 1984, Pönsgen-Schmidt 1988]; IDP + phosphoenolpyruvate + CO2 <=> ITP + oxaloacetate [Miyatake 1984]; ITP + oxaloacetate <=> IDP + phosphoenolpyruvate + CO2 [Miyatake 1984]; GDP + phosphoenolpyruvate + CO2 <=> GTP + oxaloacetate [Pönsgen-Schmidt 1988]
Metals and ions in Euglena gracilis: Co2+ (activates) [Miyatake 1984]; Co2+ (Km: 0.055 mM) [Miyatake 1984]; Mg2+ (activates) [Miyatake 1984]; Mg2+ (maximal activity at 1 mM) [Miyatake 1984]; Mg2+ (Km: 0.043 mM) [Miyatake 1984]; Mn2+ (activates) [Miyatake 1984]; Mn2+ (maximal activity at 1 mM) [Miyatake 1984]; Mn2+ (Km: 0.045 mM) [Miyatake 1984]
Inhibitors (-) in Euglena gracilis: 2-oxoglutarate (competitive with respect to both oxaloacetate and phosphoenolpyruvate) [Pönsgen-Schmidt 1988]
KM in Euglena gracilis: 0.014 mM for oxaloacetate [Miyatake 1984]; 0.05 mM for ITP [Miyatake 1984]; 0.059 mM for GDP [Miyatake 1984]; 0.065 mM for GTP [Miyatake 1984]; 0.066 mM for CO2 (CO2 in form of HCO3-) [Miyatake 1984]; 0.13 mM for phosphoenolpyruvate [Miyatake 1984]; 0.016 mM for oxaloacetate (enzyme from autotrophically grown cells) [Pönsgen-Schmidt 1988]; 0.022 mM for oxaloacetate (enzyme from heterotrophically grown cells) [Pönsgen-Schmidt 1988]; 0.056 mM for GDP (enzyme from autotrophically grown cells) [Pönsgen-Schmidt 1988]; 0.065 mM for GTP (enzyme from autotrophically grown cells) [Pönsgen-Schmidt 1988]; 0.12 mM for GDP (enzyme from heterotrophically grown cells) [Pönsgen-Schmidt 1988]; 0.141 mM for GTP (enzyme from heterotrophically grown cells) [Pönsgen-Schmidt 1988]; 0.8 mM for phosphoenolpyruvate (enzyme from autotrophically grown cells) [Pönsgen-Schmidt 1988]; 0.95 mM for phosphoenolpyruvate (enzyme from heterotrophically grown cells) [Pönsgen-Schmidt 1988]; 4.5 mM for CO2 (enzyme from autotrophically grown cells) [Pönsgen-Schmidt 1988]; 4.5 mM for CO2 (CO2 in form of KHCO3) [Pönsgen-Schmidt 1988]; 7 mM for CO2 (enzyme from heterotrophically grown cells) [Pönsgen-Schmidt 1988]; 7 mM for CO2 (CO2 in form of HCO3-) [Pönsgen-Schmidt 1988]
Localisation in Euglena gracilis: cytosol [Miyatake 1984]
Source tissue in Euglena gracilis: cell culture (grown autotrophically with CO2 in the light. The yield is higher when an additional carbon source like glucose is added. Highest yields result if both glucose and CO2 are provided together in the dark. No activity in cells provided with CO2 alone and kept in the dark) [Pönsgen-Schmidt 1988]
Subunits in Euglena gracilis: dimer (2 * 247000, enzyme from heterotrophically grown cells, SDS-PAGE) [Pönsgen-Schmidt 1988]; trimer (3 * 240000, enzyme from autotrophically grown cells, SDS-PAGE) [Pönsgen-Schmidt 1988]
Molecular weight in Euglena gracilis: 240000 Da (3 * 240000, enzyme from autotrophically grown cells, SDS-PAGE) [Pönsgen-Schmidt 1988]; 247000 Da (2 * 247000, enzyme from heterotrophically grown cells, SDS-PAGE) [Pönsgen-Schmidt 1988]; 550000 Da (enzyme from heterotrophically grown cells, gel filtration) [Pönsgen-Schmidt 1988]; 761000 Da (enzyme from autotrophically grown cells, gel filtration) [Pönsgen-Schmidt 1988]
pH optimum in Euglena gracilis: 6.5 (carboxylation) [Miyatake 1984]; 8.5 (decarboxylation) [Miyatake 1984]; 7.5 (carboxylation, enzyme from autotrophically grown cells) [Pönsgen-Schmidt 1988]; 7.6 (carboxylation, enzyme from heterotrophically grown cells) [Pönsgen-Schmidt 1988]; 8.8 (decarboxylation, enzyme from autotrophically and heterotrophically grown cells) [Pönsgen-Schmidt 1988]
Temperature optimum in Euglena gracilis: 35-40 °C [Miyatake 1984]
Purification in Euglena gracilis: from autotrophically grown cells and heterotrophically grown cells [Pönsgen-Schmidt 1988]

Protein in Thermococcus kodakarensis: pckG (Q6F494) (pckG (Q6F494): hyperthermophilic archaeon, highest enzyme level when grown with pyruvate as substrate) [Fukuda 2004]
Natural substrates and products in Thermococcus kodakarensis: GTP + oxaloacetate <=> GDP + phosphoenolpyruvate + CO2 (first committed step of gluconeogenesis, important enzyme in the interconversion between C3 and C4 metabolites, recycling of an excess of phosphoenolpyruvate produced from pyruvate) [Fukuda 2004]; GTP + oxaloacetate <=> GDP + phosphoenolpyruvate + CO2 (one of the important enzymes in the interconversion between C3 and C4 metabolites. It provides phosphoenolpyruvate from oxaloacetate as the first step of gluconeogenesis. The enzyme plays an additional role in the recycling of excess phosphoenolpyruvate produced from pyruvate, replacing the function of the anaplerotic phosphoenolpyruvate carboxylase that is missing from this archaeon) [Fukuda 2004]
Substrates and products in Thermococcus kodakarensis: ATP + oxaloacetate <=> ADP + phosphoenolpyruvate + CO2 (poor substrate) [Fukuda 2004]; ATP + oxaloacetate <=> ADP + phosphoenolpyruvate + CO2 (poor activity) [Fukuda 2004]; GTP + oxaloacetate <=> GDP + phosphoenolpyruvate + CO2 [Fukuda 2004]; GTP + oxaloacetate <=> GDP + phosphoenolpyruvate + CO2 (the enzyme prefers phosphoenolpyruvate formation from oxaloacetate) [Fukuda 2004]; ITP + oxaloacetate <=> IDP + phosphoenolpyruvate + CO2 [Fukuda 2004]; ITP + oxaloacetate <=> IDP + phosphoenolpyruvate + CO2 (ITP and IDP act as alternative nucleotide cofactors with similar Vmax values and slightly higher Km values) [Fukuda 2004]
Metals and ions in Thermococcus kodakarensis: Co2+ (21% of the activity with Mn2+) [Fukuda 2004]; Co2+ (in the presence of one divalent cation alone, Mn2+ gives the highest activity. Mg2+ and Co2+also support the reaction, although the activities are 4.5% and 21%, respectively, of that with Mn2+. Km for Co2+: 0.752 mM. When Mg2+ is added as a second cation, in presemce of Mg2+, the Km values for CO2+ in both directions of the reaction are markedly decreased) [Fukuda 2004]; Mg2+ (4.5% of the activity with Mn2+) [Fukuda 2004]; Mg2+ (in the presence of one divalent cation alone, Mn2+ gives the highest activity. Mg2+ and Co2+also support the reaction, although the activities are 4.5% and 21%, respectively, of that with Mn2+. Km for Mg2+: 5.36 mM. When Mg2+ is added as a second cation, the Km values for Mn2+ in both directions of the reaction are markedly decreased to 0.021-0.022 mM) [Fukuda 2004]; Mn2+ (divalent cation required for reaction, highest activity with Mn2+) [Fukuda 2004]; Mn2+ (in the presence of one divalent cation alone, Mn2+ gives the highest activity. Km for Mn2+: 0.263 mM. Mg2+ and Co2+also support the reaction, although the activities are 4.5% and 21%, respectively, of that with Mn2+) [Fukuda 2004]; no activity with Ca2+, Zn2+, Cu2+, Ni2+, and Sr2+ [Fukuda 2004]
Inhibitors (-) in Thermococcus kodakarensis: 2-oxoglutarate (weak inhibition) [Fukuda 2004]; pyruvate (weak inhibition) [Fukuda 2004]
KM in Thermococcus kodakarensis: 0.018 mM for oxaloacetate (60°C, pH 7.0) [Fukuda 2004]; 0.0181 mM for oxaloacetate (pH 7.0, 60°C) [Fukuda 2004]; 0.0185 mM for GDP (pH 7.0, 60°C) [Fukuda 2004]; 0.019 mM for GDP (60°C, pH 7.0) [Fukuda 2004]; 0.036 mM for GTP (60°C, pH 7.0) [Fukuda 2004]; 0.0361 mM for GTP (pH 7.0, 60°C) [Fukuda 2004]; 0.0712 mM for IDP (pH 7.0, 60°C) [Fukuda 2004]; 0.0715 mM for ITP (pH 7.0, 60°C) [Fukuda 2004]; 0.131 mM for phosphoenolpyruvate (pH 7.0, 60°C) [Fukuda 2004]; 0.131 mM for phosphoenolpyruvate (60°C, pH 7.0) [Fukuda 2004]; 0.465 mM for ATP (pH 7.0, 60°C) [Fukuda 2004]; 2.23 mM for ADP (pH 7.0, 60°C) [Fukuda 2004]
Function in Thermococcus kodakarensis: physiological function (one of the important enzymes in the interconversion between C3 and C4 metabolites. It provides phosphoenolpyruvate from oxaloacetate as the first step of gluconeogenesis. The enzyme plays an additional role in the recycling of excess phosphoenolpyruvate produced from pyruvate, replacing the function of the anaplerotic phosphoenolpyruvate carboxylase that is missing from this archaeon) [Fukuda 2004]
Expression in Thermococcus kodakarensis: up-regulated (higher expression levels under gluconeogenic conditions) [Fukuda 2004]
Subunits in Thermococcus kodakarensis: homotetramer (4 * 70000, SDS-PAGE) [Fukuda 2004]; homotetramer (4 * 72039, calculated from sequence) [Fukuda 2004]; tetramer (4 * 72036, subunit mass calculated from the deduced amino acid sequence) [Fukuda 2004]
Molecular weight in Thermococcus kodakarensis: 70000 Da (4 * 70000, SDS-PAGE) [Fukuda 2004]; 72036 Da (4 * 72036, subunit mass calculated from the deduced amino acid sequence) [Fukuda 2004]; 72039 Da (4 * 72039, calculated from sequence) [Fukuda 2004]; 284000 Da (gel filtration) [Fukuda 2004]
pH optimum in Thermococcus kodakarensis: 7 [Fukuda 2004]
pH range in Thermococcus kodakarensis: 6-8 (pH 6.0: about 50% of maximal activity, pH 8.0: about 50% of maximal activity) [Fukuda 2004]
Temperature optimum in Thermococcus kodakarensis: 80 °C [Fukuda 2004]
Temperature range in Thermococcus kodakarensis: 50-90 °C (50°C: about 45% of maximal activity, 90°C: about 80% of maximal activity) [Fukuda 2004]
Thermal stability in Thermococcus kodakarensis: 80 °C (half life: 53 min) [Fukuda 2004]; 80 °C (half-life: 53 min) [Fukuda 2004]
Cloning in Thermococcus kodakarensis: expressed in Escherichia coli BL21-CodonPlus(DE3)-RIL [Fukuda 2004]
Purification in Thermococcus kodakarensis: recombinant protein [Fukuda 2004]

Protein in Lithobates catesbeianus: studied in [Goto 1979, Goto 1980]
Substrates and products in Lithobates catesbeianus: GDP + phosphoenolpyruvate + CO2 <=> GTP + oxaloacetate [Goto 1979]; GTP + oxaloacetate -> GDP + phosphoenolpyruvate + CO2 [Goto 1979, Goto 1980]; IDP + phosphoenolpyruvate + CO2 -> ITP + oxaloacetate [Goto 1979]; ITP + oxaloacetate -> IDP + phosphoenolpyruvate + CO2 [Goto 1979]; catalyzes an exchange reaction between HCO3- and the beta-carboxyl group of oxaloacetate [Goto 1979]; ADP is completely inactive in carboxylation of oxaloacetate [Goto 1979, Goto 1980]; UDP + phosphoenolpyruvate + CO2 -> UTP + oxaloacetate (very low activity) [Goto 1979, Goto 1980]
Metals and ions in Lithobates catesbeianus: Mg2+ (can replace Mn2+ in activation of oxaloacetate decarboxylation) [Goto 1979]; Mn2+ (absolutely required for phosphoenolpyruvate carboxylation) [Goto 1979, Goto 1980]; Mn2+ (half-maximal activation: of phosphoenolpyruvate carboxylation at 2 mM, of oxaloacetate decarboxylation at 0.4 mM, of exchange reaction at 8 mM) [Goto 1979]
Inhibitors (-) in Lithobates catesbeianus: GMP (competitive with GDP) [Goto 1980]; iodoacetamide (guanine nucleotides, IDP and Mn2+ protect) [Goto 1980]
KM in Lithobates catesbeianus: 0.004 mM for oxaloacetate (pH 7.2) [Goto 1979]; 0.067 mM for GTP (exchange reaction) [Goto 1979]; 0.2 mM for ITP (exchange reaction) [Goto 1979]; 0.8 mM for phosphoenolpyruvate (pH 7.2) [Goto 1979]; 0.8 mM for IDP (pH 6.3) [Goto 1979]; 0.8 mM for GDP (at pH 6.3 or at pH 7.2) [Goto 1979]; 1 mM for oxaloacetate (exchange reaction) [Goto 1979]; 1.6 mM for GTP (pH 7.2) [Goto 1979]; 2.5 mM for IDP (pH 7.2) [Goto 1979]; 4 mM for ITP (pH 7.2) [Goto 1979]; 8 mM for CO2 (pH 6.3) [Goto 1979]; 8 mM for CO2 (CO2 in form of HCO3-) [Goto 1979]; 9.6 mM for phosphoenolpyruvate (pH 6.3) [Goto 1979]; 31 mM for CO2 (exchange reaction) [Goto 1979]; 31 mM for CO2 (CO2 in form of HCO3-) [Goto 1979]; 46 mM for CO2 (pH 7.2) [Goto 1979]; 46 mM for CO2 (CO2 in form of HCO3-) [Goto 1979]
Specific activity in Lithobates catesbeianus: 17.7 µmol/min/mg [Goto 1980]
Localisation in Lithobates catesbeianus: cytosol [Goto 1979]; mitochondrion [Goto 1980]
Source tissue in Lithobates catesbeianus: liver [Goto 1979, Goto 1980]
Subunits in Lithobates catesbeianus: monomer (1 * 75000, SDS-PAGE) [Goto 1979]; monomer (1 * 70000, SDS-PAGE) [Goto 1980]
Molecular weight in Lithobates catesbeianus: 72000 Da (glycerol gradient centrifugation) [Goto 1979]; 75000 Da (1 * 75000, SDS-PAGE) [Goto 1979]; 65000 Da (gel filtration) [Goto 1980]; 70000 Da (1 * 70000, SDS-PAGE) [Goto 1980]; 71000 Da (glycerol density gradient centrifugation) [Goto 1980]
pH optimum in Lithobates catesbeianus: 6.2 (phosphoenolpyruvate carboxylation and exchange reaction in presence of Mn2+) [Goto 1980]; 7.5 (oxaloacetate decarboxylation in presence of Mn2+) [Goto 1980]; 7.5 (oxaloacetate decarboxylation and exchange reaction in presence of Mg2+) [Goto 1980]

Protein in Modiolus demissus: studied in [Harlocker 1991]
Substrates and products in Modiolus demissus: GDP + phosphoenolpyruvate + CO2 -> GTP + oxaloacetate [Harlocker 1991]; GTP + oxaloacetate -> GDP + phosphoenolpyruvate + CO2 [Harlocker 1991]; IDP + phosphoenolpyruvate + CO2 -> ITP + oxaloacetate [Harlocker 1991]
Metals and ions in Modiolus demissus: Co2+ (Mn2+ or Co2+ required) [Harlocker 1991]; Mn2+ (Km: 0.28 mM) [Harlocker 1991]; Mn2+ (Mn2+ or Co2+ required) [Harlocker 1991]; Zn2+ (activates at low levels, inhibits above 0.3 mM) [Harlocker 1991]
Inhibitors (-) in Modiolus demissus: 3-Aminopicolinic acid [Harlocker 1991]; 3-Mercaptopicolinic acid (strong) [Harlocker 1991]; ADP (uncompetitive with respect to IDP, partially competitive with respect to phosphoenolpyruvate) [Harlocker 1991]; ATP (strong) [Harlocker 1991]; Hydroxymalonate (slight) [Harlocker 1991]; KCl (120 mM, 50% inhibition) [Harlocker 1991]; NaCl (115 mM, 50% inhibition) [Harlocker 1991]; Zn2+ (activates at low levels, inhibits above 0.3 mM) [Harlocker 1991]
Ki in Modiolus demissus: 115 mM for NaCl [Harlocker 1991]; 120 mM for KCl [Harlocker 1991]
KM in Modiolus demissus: 0.024 mM for GDP (in presence of 1 mM MnCl2 and 1 mM MgCl2) [Harlocker 1991]; 0.024 mM for oxaloacetate (in presence of 1 mM MnCl2 and 1 mM MgCl2) [Harlocker 1991]; 0.046 mM for IDP (in presence of 1 mM MnCl2 and 1 mM MgCl2) [Harlocker 1991]; 0.055 mM for GTP (in presence of 1 mM MnCl2 and 1 mM MgCl2) [Harlocker 1991]; 0.396 mM for phosphoenolpyruvate (in presence of 1 mM MnCl2 and 1 mM MgCl2) [Harlocker 1991]; 13 mM for CO2 (in presence of 1 mM MnCl2 and 1 mM MgCl2) [Harlocker 1991]; 13 mM for CO2 (CO2 in form of HCO3-) [Harlocker 1991]
Specific activity in Modiolus demissus: 1.81 µmol/min/mg [Harlocker 1991]
Localisation in Modiolus demissus: cytosol [Harlocker 1991]
Subunits in Modiolus demissus: monomer (1 * 70000, SDS-PAGE) [Harlocker 1991]
Molecular weight in Modiolus demissus: 70000 Da (gel filtration) [Harlocker 1991]
pH optimum in Modiolus demissus: 6.6 [Harlocker 1991]
pH range in Modiolus demissus: 6.3-7.5 (about 50% of maximal activity at pH 6.3 and pH 7.5) [Harlocker 1991]

Protein in Crassostrea gigas: pepck (Q0KHB7) [Le Moullac 2007]; K1QEA6 [Lv 2017]
Substrates and products in Crassostrea gigas: GTP + oxaloacetate -> GDP + phosphoenolpyruvate + CO2 [Le Moullac 2007]
Cofactors in Crassostrea gigas: GTP (divalent cation is required for binding) [Lv 2017]
Metals and ions in Crassostrea gigas: Mg2+ (required) [Le Moullac 2007]; Mg2+ (binding of GTP is Mn2+/Mg2+ dependent) [Lv 2017]; Mn2+ (binding of GTP is Mn2+/Mg2+ dependent) [Lv 2017]
Inhibitors (-) in Crassostrea gigas: L-alanine [Le Moullac 2007]
IC50 in Crassostrea gigas: 9.3 mM for L-alanine (in 100 mM imidazole-HCl buffer (pH 6.6), at 30°C) [Le Moullac 2007]
Specific activity in Crassostrea gigas: separation of mitochondrial and cytosolic fraction shows that more than 92% of the PEPCK enzyme activity is cytosolic in gills, digestive gland, mantle and muscle [Le Moullac 2007]; specific activity: 4.7 U/g (digestive glands), 0.3 U/g (gill), 3.2 U/g (gonads), 0.3 U/g (mantle), 10.9 U/g (muscle) [Le Moullac 2007]
Function in Crassostrea gigas: physiological function (recombinant PEPCK protein exhibits the ability to bind lipopolysaccharide and peptidoglycan, but not beta-1,3-glucan, lipoteichoic acid, mannan nor polyinosinic-polycytidylic. It can also bind Escherichia coli, Staphylococcus aureus and Micrococcus luteus peptidoglycans and significantly inhibit their growth) [Lv 2017]
Expression in Crassostrea gigas: up-regulated (after the stimulations with lipopolysaccharide, peptidoglycan, Vibrio splendidus and Vibrio anguillarum, PEPCK transcripts in hemocytes are significantly upregulated) [Lv 2017]
Localisation in Crassostrea gigas: cytosol [Le Moullac 2007]
Source tissue in Crassostrea gigas: digestive gland [Le Moullac 2007]; gill [Le Moullac 2007, Lv 2017]; gonad [Le Moullac 2007, Lv 2017]; mantle [Le Moullac 2007, Lv 2017]; muscle [Le Moullac 2007, Lv 2017]; muscle (PEPCK mRNAs and enzyme activities are measured in muscle during prolonged hypoxia for 20 days. The PEPCK mRNA ratio in hypoxic muscle significantly increases at day 10 simultaneously to the PEPCK enzyme activity) [Le Moullac 2007]; hemolymph [Lv 2017]; hepatopancreas [Lv 2017]; mRNA transcripts of PEPCK are constitutively expressed in all the tested tissues [Lv 2017]
Subunits in Crassostrea gigas: x * 71330, calculated from sequence, x * 72000, SDS-PAGE [Lv 2017]
Molecular weight in Crassostrea gigas: 6925 Da (deduced from cDNA) [Le Moullac 2007]; 69250 Da (calculated from amino acid sequence) [Le Moullac 2007]
Names used in Crassostrea gigas: PEPCK [Le Moullac 2007]; phosphoenolpyruvate carboxykinase [Le Moullac 2007]; CGI_10014916 [Lv 2017]

Protein in Raillietina echinobothrida: studied in [Das 2013]
Natural substrates and products in Raillietina echinobothrida: GDP + phosphoenolpyruvate + CO2 -> GTP + oxaloacetate (highest activity) [Das 2013]
Substrates and products in Raillietina echinobothrida: IDP + phosphoenolpyruvate + CO2 -> ITP + oxaloacetate (lower activity compared to GDP) [Das 2013]; no enzyme activity observed when ADP or CDP is used [Das 2013]
Cofactors in Raillietina echinobothrida: GDP [Das 2013]
Metals and ions in Raillietina echinobothrida: Mn2+ (required, 4 mM used in assay conditions) [Das 2013]
Inhibitors (-) in Raillietina echinobothrida: GMP (competitive inhibitor) [Das 2013]; GTP (competitive inhibitor) [Das 2013]; IMP (competitive inhibitor) [Das 2013]; ITP (competitive inhibitor) [Das 2013]
Ki in Raillietina echinobothrida: 0.07642 mM for GTP (in Tris-HCl (50 mM, pH 7.4), temperature not specified in the publication) [Das 2013]; 0.1864 mM for GMP (in Tris-HCl (50 mM, pH 7.4), temperature not specified in the publication) [Das 2013]; 0.2264 mM for ITP (in Tris-HCl (50 mM, pH 7.4), temperature not specified in the publication) [Das 2013]; 0.3483 mM for IMP (in Tris-HCl (50 mM, pH 7.4), temperature not specified in the publication) [Das 2013]
KM in Raillietina echinobothrida: 0.02412 mM for phosphoenolpyruvate (with IDP as cosubstrate, in Tris-HCl (50 mM, pH 7.4), temperature not specified in the publication) [Das 2013]; 0.02516 mM for GDP (in Tris-HCl (50 mM, pH 7.4), temperature not specified in the publication) [Das 2013]; 0.04252 mM for phosphoenolpyruvate (with GDP as cosubstrate, in Tris-HCl (50 mM, pH 7.4), temperature not specified in the publication) [Das 2013]; 0.1273 mM for IDP (in Tris-HCl (50 mM, pH 7.4), temperature not specified in the publication) [Das 2013]; 4.76 mM for CO2 (in Tris-HCl (50 mM, pH 7.4), temperature not specified in the publication) [Das 2013]
Subunits in Raillietina echinobothrida: monomer (1 * 65000, SDS-PAGE) [Das 2013]
Molecular weight in Raillietina echinobothrida: 65000 Da (high pressure liquid chromatography) [Das 2013]
pH optimum in Raillietina echinobothrida: 7.4 [Das 2013]
pH range in Raillietina echinobothrida: 6.6-8 (there is a steep rise in the enzyme activity (about 2fold) between the pH 6.6 and pH 7.4, although a sharp decline is observed within a narrow range (pH 7.48.0)) [Das 2013]
Storage in Raillietina echinobothrida: -80°C, more than 1 year, the enzyme remains stable [Das 2013]
Purification in Raillietina echinobothrida: ammonium sulfate precipitation, DEAE-Sephacel column chromatography, and Blue Sepharose CL 6B affinity chromatography [Das 2013]
Names used in Raillietina echinobothrida: PEP carboxykinase [Das 2013]; PEPCK [Das 2013]

Protein in Mus musculus: studied in [Williams 1999, Beale 2007, Hakimi 2007, Yang 2009]
Substrates and products in Mus musculus: GTP + oxaloacetate -> GDP + phosphoenolpyruvate + CO2 [Williams 1999, Yang 2009]; GTP + oxaloacetate <=> GDP + phosphoenolpyruvate + CO2 [Beale 2007]
Cofactors in Mus musculus: GTP [Yang 2009]
Expression in Mus musculus: down-regulated (activation of SIRT1 by resveratrol represses transcription of the gene for the cytosolic form of phosphoenolpyruvate carboxykinase (GTP) by deacetylating hepatic nuclear factor 4alpha. Isonicotinamide decreases the level of mRNA for PEPCK-C) [Yang 2009]
Localisation in Mus musculus: cytosol [Beale 2007, Yang 2009]; mitochondrion [Beale 2007]
Source tissue in Mus musculus: 3T3-F442A cell [Williams 1999]; adipose tissue [Beale 2007]; liver [Beale 2007, Hakimi 2007]; diaphragm [Hakimi 2007]; gastrocnemius [Hakimi 2007]; heart [Hakimi 2007]; skeletal muscle [Hakimi 2007]; soleus [Hakimi 2007]; AML-12 cell [Yang 2009]
Cloning in Mus musculus: expressed in Mus musculus [Hakimi 2007]
Names used in Mus musculus: PEPCK-C [Beale 2007, Hakimi 2007]; PEPCK-M [Beale 2007]; phosphoenolpyruvate carboxykinase (GTP) [Hakimi 2007]; PEPCK-C (cytosolic form) [Yang 2009]; phosphoenolpyruvate carboxykinase [Yang 2009]

Protein in Squalus acanthias: studied in [Johnson 1990]
Substrates and products in Squalus acanthias: GDP + phosphoenolpyruvate + CO2 -> GTP + oxaloacetate [Johnson 1990]
KM in Squalus acanthias: 0.031 mM for GDP (in presence of 0.0015 mM Mn2+) [Johnson 1990]; 0.034 mM for GDP (in presence of 0.02 mM Mn2+) [Johnson 1990]; 0.035 mM for GDP (in presence of 0.0015 mM Mn2+) [Johnson 1990]; 0.037 mM for GDP (in presence of 0.002 mM Mn2+) [Johnson 1990]; 0.91 mM for phosphoenolpyruvate (in presence of 0.0035 mM Mn2+) [Johnson 1990]; 0.92 mM for phosphoenolpyruvate (in presence of 0.002 mM Mn2+) [Johnson 1990]; 0.96 mM for phosphoenolpyruvate (in presence of 0.02 mM Mn2+) [Johnson 1990]; 1.33 mM for phosphoenolpyruvate (in presence of 0.0013 mM Mn2+) [Johnson 1990]; 15.7 mM for CO2 (in presence of 0.002 mM Mn2+) [Johnson 1990]; 15.7 mM for CO2 (CO2 in form of HCO3-) [Johnson 1990]; 17 mM for CO2 (in presence of 0.0035 mM Mn2+) [Johnson 1990]; 17 mM for CO2 (CO2 in form of HCO3-) [Johnson 1990]; 20.9 mM for CO2 (in presence of 0.02 mM Mn2+) [Johnson 1990]; 20.9 mM for CO2 (CO2 in form of HCO3-) [Johnson 1990]
Specific activity in Squalus acanthias: 5.9 µmol/min/mg [Johnson 1990]
Source tissue in Squalus acanthias: liver [Johnson 1990]
Subunits in Squalus acanthias: monomer (1 * 69500, SDS-PAGE) [Johnson 1990]
Molecular weight in Squalus acanthias: 69500 Da (1 * 69500, SDS-PAGE) [Johnson 1990]; 71000 Da (gel filtration) [Johnson 1990]
Storage in Squalus acanthias: -20°C, 0.2 M phosphate, DTT and glycerol, stable for 1 month [Johnson 1990]

Protein in Perumytilus purpuratus: studied in [Vial 1995]
Substrates and products in Perumytilus purpuratus: GDP + phosphoenolpyruvate + CO2 <=> GTP + oxaloacetate [Vial 1995]; GTP + oxaloacetate -> GDP + phosphoenolpyruvate + CO2 [Vial 1995]; IDP + phosphoenolpyruvate + CO2 -> ITP + oxaloacetate [Vial 1995]
Metals and ions in Perumytilus purpuratus: Co2+ (divalent metal ion required, decreasing order of effectiveness: Co2+, Mn2+, Zn2+, Mg2+) [Vial 1995]; Mg2+ (divalent metal ion required, decreasing order of effectiveness: Co2+, Mn2+, Zn2+, Mg2+) [Vial 1995]; Mn2+ (divalent metal ion required, decreasing order of effectiveness: Co2+, Mn2+, Zn2+, Mg2+) [Vial 1995]; Zn2+ (divalent metal ion required, decreasing order of effectiveness: Co2+, Mn2+, Zn2+, Mg2+) [Vial 1995]
Inhibitors (-) in Perumytilus purpuratus: 5,5'-dithiobis(2-nitrobenzoate) [Vial 1995]; ITP [Vial 1995]
KM in Perumytilus purpuratus: 0.045 mM for IDP (pH 7, in presence of 2.3 mM Mn2+) [Vial 1995]; 0.55 mM for phosphoenolpyruvate (pH 7, in presence of 2.3 mM Mn2+) [Vial 1995]; 2.4 mM for CO2 (pH 7, in presence of 2.3 mM Mn2+) [Vial 1995]; 2.4 mM for CO2 (CO2 in form of HCO3-) [Vial 1995]
Specific activity in Perumytilus purpuratus: 13 µmol/min/mg [Vial 1995]
Source tissue in Perumytilus purpuratus: adductor [Vial 1995]
Subunits in Perumytilus purpuratus: monomer (1 * 74000, SDS-PAGE) [Vial 1995]
Molecular weight in Perumytilus purpuratus: 74000 Da (1 * 74000, SDS-PAGE) [Vial 1995]; 85000 Da (gel filtration) [Vial 1995]
pH optimum in Perumytilus purpuratus: 6.7 [Vial 1995]
pH range in Perumytilus purpuratus: 6-8 (pH 6: about 50% of maximal activity, pH 8: about 25% of maximal activity) [Vial 1995]

Protein in Saccharomyces cerevisiae: studied in [Dhe-Paganon 1994]; PCK1 (P10963) [Castillo 2008]
Reaction and mechanism in Saccharomyces cerevisiae: GTP + oxaloacetate = GDP + phosphoenolpyruvate + CO2 (two-step mechanism: phosphorylation followed by decarboxylation, transition state with carbocationic character) [Dhe-Paganon 1994]
Substrates and products in Saccharomyces cerevisiae: GTP + oxaloacetate -> GDP + phosphoenolpyruvate + CO2 [Dhe-Paganon 1994]; GTP + oxaloacetate -> GDP + phosphoenolpyruvate + CO2 (interacts also with ATP, EC 4.1.1.49) [Castillo 2008]
Cofactors in Saccharomyces cerevisiae: GTP [Castillo 2008]
Specific activity in Saccharomyces cerevisiae: 6 µmol/min/mg [Dhe-Paganon 1994]
Variants in Saccharomyces cerevisiae: S252A (side directed mutagenesis) [Castillo 2008]
Subunits in Saccharomyces cerevisiae: dimer (2 * 43000, SDS-PAGE) [Dhe-Paganon 1994]
Molecular weight in Saccharomyces cerevisiae: 43000 Da (2 * 43000, SDS-PAGE) [Dhe-Paganon 1994]; 80000 Da (non-denaturing PAGE) [Dhe-Paganon 1994]
Cloning in Saccharomyces cerevisiae: mutant plasmid is transformed into the PEP carboxykinase-deficient yeast strain PUK-3B (MATalpha pck ura3) [Castillo 2008]
Purification in Saccharomyces cerevisiae: mutant PEP carboxykinase [Castillo 2008]
Names used in Saccharomyces cerevisiae: GTP:oxaloacetate carboxy-lyase (transphosphorylating, interacts also with ATP, EC 4.1.1.49) [Castillo 2008]; PEP carboxykinase [Castillo 2008]; phosphoenolpyruvate carboxykinase [Castillo 2008]

Protein in Streptococcus equinus: studied in [Asanuma 2010]
Substrates and products in Streptococcus equinus: ATP + oxaloacetate => ADP + phosphoenolpyruvate + CO2 (the enzyme can also use ATP instead of GTP for oxaloacetate decarboxylation) [Asanuma 2010]; GTP + oxaloacetate => GDP + phosphoenolpyruvate + CO2 [Asanuma 2010]; PCK shows no phosphoenolpyruvate-carboxylating activity [Asanuma 2010]
Cofactors in Streptococcus equinus: GTP [Asanuma 2010]
Metals and ions in Streptococcus equinus: Mg2+ (required) [Asanuma 2010]
Function in Streptococcus equinus: physiological function (the enzyme is involved in the initiation of growth, including the induction of amino acid synthesis and energy metabolism) [Asanuma 2010]
Expression in Streptococcus equinus: up-regulated (the pck mRNA level is higher when cells are grown on lactose than on glucose) [Asanuma 2010]
Source tissue in Streptococcus equinus: culture condition:glucose-grown cell [Asanuma 2010]; culture condition:lactose-grown cell [Asanuma 2010]
Subunits in Streptococcus equinus: x * 62254, calculated from amino acid sequence [Asanuma 2010]
Molecular weight in Streptococcus equinus: 62254 Da (x * 62254, calculated from amino acid sequence) [Asanuma 2010]
pH optimum in Streptococcus equinus: 7.2 [Asanuma 2010]
pI in Streptococcus equinus: 5.5 (calculated from amino acid sequence) [Asanuma 2010]
Cloning in Streptococcus equinus: expressed in Escherichia coli [Asanuma 2010]
Names used in Streptococcus equinus: PCK [Asanuma 2010]

References:
[Goto 1979] Goto, Y.; Shimizu, J.; Okazaki, T.; Shukuya, R. Purification and characterization of cytosol phosphoenolpyruvate carboxykinase from bullfrog (Rana catesbeiana) liver (1979), J. Biochem., 86, 71-78.
[Goto 1980] Goto, Y.; Shimizu, J.; Shukuya, R. Purification and molecular characterization of mitochondrial phosphoenolpyruvate carboxykinase from bullfrog (Rana catesbeiana) liver (1980), J. Biochem., 88, 1239-1249.
[Miyatake 1984] Miyatake, K.; Ito, T.; Kitaoka, S. Subcellular location and some properties of phosphoenolpyruvate carboxykinase (PEPCK) in Euglena gracilis (1984), Agric. Biol. Chem., 48, 2139-2141.
[Pönsgen-Schmidt 1988] Pönsgen-Schmidt, E.; Schneider, T.; Hammer, U.; Betz, A. Comparison of phosphoenolpyruvate-carboxykinase from autotrophically and heterotrophically grown Euglena and its role during dark anaerobiosis (1988), Plant Physiol., 86, 457-462.
[Vial 1995] Vial, M.V.; Oelckers, K.B.; Rojas, M.C.; Simpfendrfer, R.W. Purification, partial kinetic characterization and reactive sulfhydryl groups of the phosphoenolpyruvate carboxykinase from Perumytilus purpuratus adductor muscle (1995), Comp. Biochem. Physiol. B, 112, 451-460.
[Williams 1999] Williams, C.P.; Postic, C.; Robin, D.; Robin, P.; Parrinello, J.; Shelton, K.; Printz, R.L.; Magnuson, M.A.; Granner, D.K.; Forest, C.; Chalkley, R. Isolation and characterization of the mouse cytosolic phosphoenolpyruvate carboxykinase (GTP) gene: evidence for tissue-specific hypersensitive sites (1999), Mol. Cell. Endocrinol., 148, 67-77.
[Johnson 1990] Johnson, W.V.; Kemp, J.R.; Anderson, P.M. Purification and properties of mitochondrial phosphoenolpyruvate carboxykinase from liver of Squalus acanthias (1990), Arch. Biochem. Biophys., 280, 376-382.
[Dhe-Paganon 1994] Dhe-Paganon, S.; Magrath, J.; Abeles, R.H. Mechanism of mevalonate pyrophosphate decarboxylase: evidence for a carbocationic transition state (1994), Biochemistry, 33, 13355-13362.
[Harlocker 1991] Harlocker, S.L.; Kapper, M.A.; Greenwalt, D.E.; Bishop, S.H. Phosphoenolpyruvate carboxykinase from ribbed mussel gill tissue: reactivity with metal ions, kinetics, and action of 3-mercaptopicolinic acid (1991), J. Exp. Zool., 257, 285-298.
[Fukuda 2004] Fukuda, W.; Fukui, T.; Atomi, H.; Imanaka, T. First characterization of an archaeal GTP-dependent phosphoenolpyruvate carboxykinase from the hyperthermophilic archaeon Thermococcus kodakaraensis KOD1 (2004), J. Bacteriol., 186, 4620-4627.
[Beale 2007] Beale, E.G.; Harvey, B.J.; Forest, C. PCK1 and PCK2 as candidate diabetes and obesity genes (2007), Cell Biochem. Biophys., 48, 89-95.
[Hakimi 2007] Hakimi, P.; Yang, J.; Casadesus, G.; Massillon, D.; Tolentino-Silva, F.; Nye, C.K.; Cabrera, M.E.; Hagen, D.R.; Utter, C.B.; Baghdy, Y.; Johnson, D.H.; Wilson, D.L.; Kirwan, J.P.; Kalhan, S.C.; Hanson, R.W. Overexpression of the cytosolic form of phosphoenolpyruvate carboxykinase (GTP) in skeletal muscle repatterns energy metabolism in the mouse (2007), J. Biol. Chem., 282, 32844-32855.
[Le Moullac 2007] Le Moullac, G.; Bacca, H.; Huvet, A.; Moal, J.; Pouvreau, S.; Van Wormhoudt, A. Transcriptional regulation of pyruvate kinase and phosphoenolpyruvate carboxykinase in the adductor muscle of the oyster Crassostrea gigas during prolonged hypoxia (2007), J. Exp. Zool. A, 307, 371-382.
[Castillo 2008] Castillo, D.; Sepulveda, C.; Cardemil, E.; Jabalquinto, A.M. Functional evaluation of serine 252 of Saccharomyces cerevisiae phosphoenolpyruvate carboxykinase (2008), Biochimie, 91, 295-299.
[Yang 2009] Yang, J.; Kong, X.; Martins-Santos, M.E.; Aleman, G.; Chaco, E.; Liu, G.E.; Wu, S.Y.; Samols, D.; Hakimi, P.; Chiang, C.M.; Hanson, R.W. Activation of SIRT1 by resveratrol represses transcription of the gene for the cytosolic form of phosphoenolpyruvate carboxykinase (GTP) by deacetylating hepatic nuclear factor 4alpha (2009), J. Biol. Chem., 284, 27042-27053.
[Asanuma 2010] Asanuma, N.; Kanada, K.; Arai, Y.; Yoshizawa, K.; Ichikawa, T.; Hino, T. Molecular characterization and significance of phosphoenolpyruvate carboxykinase in a ruminal bacterium, Streptococcus bovis (2010), J. Gen. Appl. Microbiol., 56, 121-127.
[Das 2013] Das, B.; Tandon, V.; Saxena, J.K.; Joshi, S.; Singh, A.R. Purification and characterization of phosphoenolpyruvate carboxykinase from Raillietina echinobothrida, a cestode parasite of the domestic fowl (2013), Parasitology, 140, 136-146.
[Lv 2017] Lv, Z.; Qiu, L.; Wang, W.; Liu, Z.; Xue, Z.; Yu, Z.; Song, X.; Chen, H.; Wang, L.; Song, L. A GTP-dependent phosphoenolpyruvate carboxykinase from Crassostrea gigas involved in immune recognition (2017), Dev. Comp. Immunol., 77, 318-329 .